3-nitrobenzanthrone
Bos taurus, Comparative Toxicogenomics Database, MeSH C117220

Interactions in context:
- [XDH protein co-treated with Hypoxanthine] results in increased activity of and results in increased reduction of 3-nitrobenzanthrone (PMID 20545351)
